Menaquinone biosynthesis in Cereibacter sphaeroides (strain ATCC 17025 / ATH 2.4.3) (Rhodobacter sphaeroides)

Class: Quinol/quinone metabolism

Sub-pathway: menaquinol from 1,4-dihydroxy-2-naphthoate
Step 2 of 2: Ubiquinone/menaquinone biosynthesis C-methyltransferase UbiE, gene ubiE (Rsph17025_2593), UniProt A4WVR7, EC 2.1.1.163, 2.1.1.201
  a 2-demethylmenaquinol + S-adenosyl-L-methionine = a menaquinol + S-adenosyl-L-homocysteine + H(+) [RHEA:42640]
  a 2-methoxy-6-(all-trans-polyprenyl)benzene-1,4-diol + S-adenosyl-L-methionine = a 5-methoxy-2-methyl-3-(all-trans-polyprenyl)benzene-1,4-diol + S-adenosyl-L-homocysteine + H(+) [RHEA:28286]
  Evidence for the pathway: by sequence model
